A simplified schematic of the bile acid biosynthetic pathway
Metabolic consequences of mitochondrial coenzyme A deficiency in patients with PANK2 mutations. Valerio Leoni, et al. Mol Genet Metab. ;105(3):463-471. PMC3487396, F4

(a) A simplified schematic of the bile acid biosynthetic pathway. Cofactors are enclosed in rounded rectangles. Arrows (↓↓) denote metabolites detected with metabolic profiling to be significantly lower in patients relative to controls (Wilcoxon Rank Sum P < 0.05). Select enzymes in this pathway, bile acid CoA ligase (BAL) and bile acid-CoA:amino acid N-acyltransferase (BAAT), are shown in italics. (b) A summary of bile acids measured in this study.

Text mining of the figure suggests these Homo sapiens genes: TNFRSF11A, PARP9, BAAT
